Pathway figure: Metabolic pathway changes with the addition of Humalite
Paper: Defining the Molecular Impacts of Humalite Application on Field‐Grown Wheat (Triticum aestivum L.) Using Quantitative Proteomics. Lauren E. Grubb, et al. Proteomics. 2025 Jun 23;25(14). PMC12284464, F4
Candidate Homo sapiens genes, from OCR of the figure and alias matching: PGM3, ENO1, IDH2

Caption: Metabolic pathway changes with the addition of Humalite. (A) Changes in glycolysis/gluconeogenesis, oxidative pentose phosphate pathway, and TCA cycle protein abundance with Humalite. (B) Changes in protein abundance associated with N metabolism and assimilation. Arrows indicate direction of protein abundance whether upregulated or downregulated. The line indicates no abundance change. Green indicates the change under “No Urea”, beige under “Half Urea”, and burgundy under “Full Urea”. Blue indicates the common name of proteins changing in abundance within our dataset
